Ortholog: ankyrin repeat and SOCS box protein 1
KEGG ortholog K10323
Symbol: ASB1

Functional classification:
  KEGG Orthology (KO) > Brite Hierarchies > Protein families: genetic information processing > Ubiquitin system
  Ubiquitin system > Ubiquitin ligases (E3) > Multi subunit type E3 > Cul5 complex > Target recognizing subunit

Genes in model organisms:
  Homo sapiens (human): ASB1
  Mus musculus (house mouse): Asb1
  Rattus norvegicus (rat): Asb1
  Danio rerio (zebrafish): asb1

References:
  Kohroki J et al. ASB proteins interact with Cullin5 and Rbx2 to form E3 ubiquitin ligase complexes. FEBS Lett 579:6796-802 (2005) doi:10.1016/j.febslet.2005.11.016
